Caption: Summary of mean hepatic fluxes during the PM HIHG clamp. The left panel shows the AM INS group (n = 8), and the right panel shows the AM INS+GCG group (n = 8). Values represent mean fluxes ± SEM from 360–480 min of the PM clamp, determined by carbon balance analysis. Depicted fluxes include glucose to/from glucose-6-phosphate (G6P), G6P to/from glycogen, and G6P to/from pyruvate through gluconeogenesis and glycolysis (estimated using alanine, glycerol, and lactate as 3-carbon precursors). The magnitude of the arrows reflects the relative flow in each pathway. This schematic is integrative, based on calculated mean fluxes, and does not represent direct measurement of intracellular compartmental fluxes. NHGU, net hepatic glucose uptake; HGU, hepatic glucose uptake; HGP, hepatic glucose production. NHGU is HGU and HGP
Paper: Morning glucagon disrupts insulin induced hepatic metabolic memory and subsequent afternoon glucose metabolism in canines. Hannah L. Waterman, et al. Front Endocrinol (Lausanne). 2026 Apr 29;17(NA). PMC13167407, F8
Pathway figure: Mean hepatic fluxes during the PM HIHG clamp
